MNXR133148: glyceraldehyde-3-phosphate dehydrogenase (phosphorylating)

Reaction: NADH (MNXM10) + 3-Phospho-D-glyceroyl arsenate (MNXM164271) = arsenate (MNXM1137656) + D-glyceraldehyde 3-phosphate (MNXM1372045) + NAD(+) (MNXM8)
Not balanced or not checked.
Compounds:
- NADH (MNXM10; chebi:57945), C21H27N7O14P2, charge -2, SMILES NC(=O)C1=CN([C@@H]2O[C@H](COP(=O)([O-])OP(=O)([O-])OC[C@H]3O[C@@H](N4C=NC5=C4N=CN=C5N)[C@H](O)[C@@H]3O)[C@@H](O)[C@H]2O)C=CC1
- 3-Phospho-D-glyceroyl arsenate (MNXM164271; sabiorkM:21035)
- arsenate (MNXM1137656; chebi:48597), HAsO4, charge -2, SMILES [H]O[As](=O)([O-])[O-]
- D-glyceraldehyde 3-phosphate (MNXM1372045; chebi:59776), C3H5O6P, charge -2, SMILES O=C[C@H](O)COP(=O)([O-])[O-]
- NAD(+) (MNXM8; chebi:57540), C21H26N7O14P2, charge -1, SMILES NC(=O)C1=CC=C[N+]([C@@H]2O[C@H](COP(=O)([O-])OP(=O)([O-])OC[C@H]3O[C@@H](N4C=NC5=C4N=CN=C5N)[C@H](O)[C@@H]3O)[C@@H](O)[C@H]2O)=C1
EC numbers: 1.2.1.12 (glyceraldehyde-3-phosphate dehydrogenase (phosphorylating)); 1.2.1.59 (glyceraldehyde-3-phosphate dehydrogenase (NAD(P)(+)) (phosphorylating)); 1.2.1.9 (glyceraldehyde-3-phosphate dehydrogenase (NADP(+)))

The same reaction in each source database:
- SABIO-RK 7042: D-Glyceraldehyde 3-phosphate + NAD+ + Arsenate = NADH + H+ + 3-Phospho-D-glyceroyl arsenate
